#  undecaprenyl-phosphate α-N-acetylglucosaminyl transferase (Undecaprenyl-phosphate alpha-N-acetylglucosaminyl 1-phosphate transferase, wecA, UniProt P0AC78)

Organism: Escherichia coli K-12
Cofactors: Magnesium
EC: 2.7.8.33
Copies in the complex: 2

## Reactions catalysed
di-trans,octa-cis-undecaprenyl phosphate + Uridine diphosphate-N-acetylglucosamine => Uridine 5'-monophosphate + N-acetyl-α-D-glucosaminyl-diphospho-ditrans,octacis-undecaprenol
Undecaprenyl phosphate + Uridine diphosphate-N-acetylglucosamine => Uridine 5'-monophosphate + Undecaprenyl-N-acetyl-α-D-glucosaminyl-pyrophosphate

## Function
Involved in magnesium ion binding. Catalyzes the transfer of the GlcNAc-1-phosphate moiety from UDP-GlcNAc onto the carrier lipid undecaprenyl phosphate (C55-P), yielding GlcNAc-pyrophosphoryl-undecaprenyl (GlcNAc-PP- C55). It is the first lipid-linked intermediate involved in enterobacterial common antigen (ECA) synthesis and an acceptor for the addition of subsequent sugars to complete the biosynthesis of O-antigen. The apparent affinity of WecA for the polyisoprenyl phosphate substrates increases with the polyisoprenyl chain length. WecA is unable to utilize dolichyl phosphate (Dol-P).